daidzein
Chrysemys picta, Comparative Toxicogenomics Database, MeSH C004742

Interactions in context:
- daidzein binds to and results in increased activity of AR protein (PMID 33049310)
- daidzein binds to and results in increased activity of ESR1 protein (PMID 33049310)
